Man2a1 (MGI:MGI:104669)
GO-CAM causal activity model. Organism: Mus musculus.

Annotated activities:
- Man2a1 has hydrolase activity [PMID 19710420]
- Man2a1 has hydrolase activity, hydrolyzing N-glycosyl compounds [PMID 16754854]
- Man2a1 has mannosidase activity [PMID 16754854]
- Man2a1 acts causally upstream of or within vacuole organization (occurs in liver) [PMID 16754854]
- Man2a1 acts causally upstream of or within vacuole organization (occurs in pulmonary alveolar epithelial cell; occurs in lung) [PMID 16754854]
- Man2a1 acts causally upstream of or within retina morphogenesis in camera-type eye [PMID 20144606]
- Man2a1 acts causally upstream of or within liver development (results in development of liver) [PMID 16754854]
- Man2a1 acts causally upstream of or within N-glycan processing (occurs in embryo) [PMID 16754854]
- Man2a1 acts causally upstream of or within mitochondrion organization (occurs in lung; occurs in pulmonary alveolar epithelial cell) [PMID 16754854]
- Man2a1 acts causally upstream of or within mitochondrion organization (occurs in metanephros) [PMID 16754854]
- Man2a1 acts causally upstream of or within lung alveolus development (results in development of lung) [PMID 16754854]
- Man2a1 acts causally upstream of or within mitochondrion organization (occurs in liver) [PMID 16754854]
- Man2a1 acts causally upstream of or within in utero embryonic development [PMID 16754854]
- Man2a1 acts causally upstream of or within positive regulation of neurogenesis [PMID 20144606]
- Man2a1 acts causally upstream of or within respiratory gaseous exchange by respiratory system [PMID 16754854]
- Man2a1 acts causally upstream of or within vacuole organization (occurs in metanephros) [PMID 16754854]
Other statements:
- Man2a1 (located in Golgi apparatus (part of Leydig cell)) [PMID 23000399]
- Man2a1 (located in Golgi apparatus) [PMID 16204232]
- Man2a1 (located in Golgi membrane) [PMID 11042173]
- Man2a1 (located in cis-Golgi network) [PMID 22841714]
- Man2a1 (located in extracellular region) [PMID 19710420]